Organism: Desulfovibrio desulfuricans G20
Source: RegPrecise 3
Regulator type: RNA regulatory element
Size: 1 genes in 1 operons
Method: comparative genomics reconstruction; positions are relative to the first gene's start codon

Regulated operons:
Operon ribB
  Element: CTTATTCTCAGGGCG... at -293 (score 100.1)
  ribB (Dde_1050): 3,4-dihydroxy-2-butanone 4-phosphate synthase

Regulon: FMN regulon
Biological process: Riboflavin biosynthesis
Effector: Flavin mononucleotide
Regulator family: RF00050
Regulog: FMN - Desulfovibrionales
